A biochemical reaction

Equation
S-Adenosyl-L-methionine + Peptide 2-[3-carboxy-3-(methylammonio)propyl]-L-histidine <=> S-Adenosyl-L-homocysteine + Peptide 2-[3-carboxy-3-(dimethylammonio)propyl]-L-histidine

Compounds
- S-Adenosyl-L-methionine (C00019, C15H22N6O5S)
- S-Adenosyl-L-homocysteine (C00021, C14H20N6O5S)
- Peptide 2-[3-carboxy-3-(methylammonio)propyl]-L-histidine (C04692, C12H17N5O4R2)
- Peptide 2-[3-carboxy-3-(dimethylammonio)propyl]-L-histidine (C16720, C13H19N5O4R2)

Substrate-product pairs
- S-Adenosyl-L-methionine / S-Adenosyl-L-homocysteine (RC00003)
- Peptide 2-[3-carboxy-3-(methylammonio)propyl]-L-histidine / Peptide 2-[3-carboxy-3-(dimethylammonio)propyl]-L-histidine (RC02136)

This reaction is S-adenosyl-L-methionine:2-(3-carboxy-3-aminopropyl)-L-histidine methyltransferase.
KEGG reaction R08468

Enzymes
- diphthine synthase (EC 2.1.1.98)

Orthologs
- diphthine synthase (dph5, K20215)

Comment
- following after R04481, subsequently R08469

Cross-references
- RHEA: 36426
